O1a-O2a:*-S4a:C1b-C1b
KEGG reaction class RC00134 (atom-type changes at the reaction centre, the different atoms and the matched atoms)

[Substrate-product pairs]
  D-Glucose / D-Glucose 6-sulfate
  Choline / Choline sulfate
  Chondroitin / Chondroitin 6-sulfate
  Keratan sulfate / Keratan sulfate
  Chondroitin 4-sulfate / Chondroitin 4,6-sulfate
  Cortisol / Cortisol 21-sulfate
  N-Sulfo-D-glucosamine / N,6-O-Disulfo-D-glucosamine
  4-Deoxy-beta-D-gluc-4-enuronosyl-(1,3)-N-acetyl-D-galactosamine / 4-Deoxy-beta-D-gluc-4-enuronosyl-(1,3)-N-acetyl-D-galactosamine 6-sulfate
  Dermatan / Dermatan 6'-sulfate
  Psychosine / Psychosine sulfate
  UDP-N-acetyl-D-galactosamine 4-sulfate / UDP-N-acetyl-D-galactosamine 4,6-bissulfate
  alpha-D-Glucosyl-1,6-alpha-D-glucosyl-1,6-alpha-D-glucosyl-1,3-1-O-alkyl-2-O-acylglycerol / 6-Sulfo-alpha-D-glucosyl-1,6-alpha-D-glucosyl-1,6-alpha-D-glucosyl-1,3-1-O-alkyl-2-O-acylglycerol
  Petromyzonol / Petromyzonol 24-sulfate
  Scymnol / 5beta-Scymnol sulfate
  7-Hydroxymethyl-12-methylbenz[a]anthracene / 7-Hydroxymethyl-12-methylbenz[a]anthracene sulfate
  Dermatan 4-sulfate / Dermatan 4,6-sulfate
  12-Hydroxyjasmonate / 12-Sulfooxyjasmonate

[Reactions]
  D-Glucose 6-sulfate + H2O <=> D-Glucose + Sulfate (R00534)
  3'-Phosphoadenylyl sulfate + Choline <=> Adenosine 3',5'-bisphosphate + Choline sulfate (R01027)
  Choline sulfate + H2O <=> Choline + Sulfate (R01028)
  3'-Phosphoadenylyl sulfate + Chondroitin <=> Adenosine 3',5'-bisphosphate + Chondroitin 6-sulfate (R02181)
  3'-Phosphoadenylyl sulfate + Cortisol <=> Adenosine 3',5'-bisphosphate + Cortisol 21-sulfate (R02839)
  N,6-O-Disulfo-D-glucosamine + H2O <=> N-Sulfo-D-glucosamine + Sulfate (R03216)
  4-Deoxy-beta-D-gluc-4-enuronosyl-(1,3)-N-acetyl-D-galactosamine 6-sulfate + H2O <=> 4-Deoxy-beta-D-gluc-4-enuronosyl-(1,3)-N-acetyl-D-galactosamine + Sulfate (R03518)
  3'-Phosphoadenylyl sulfate + Keratan sulfate <=> Adenosine 3',5'-bisphosphate + Keratan sulfate (R03553)
  3'-Phosphoadenylyl sulfate + Psychosine <=> Adenosine 3',5'-bisphosphate + Psychosine sulfate (R03700)
  3'-Phosphoadenylyl sulfate + UDP-N-acetyl-D-galactosamine 4-sulfate <=> Adenosine 3',5'-bisphosphate + UDP-N-acetyl-D-galactosamine 4,6-bissulfate (R04476)
  3'-Phosphoadenylyl sulfate + alpha-D-Glucosyl-1,6-alpha-D-glucosyl-1,6-alpha-D-glucosyl-1,3-1-O-alkyl-2-O-acylglycerol <=> Adenosine 3',5'-bisphosphate + 6-Sulfo-alpha-D-glucosyl-1,6-alpha-D-glucosyl-1,6-alpha-D-glucosyl-1,3-1-O-alkyl-2-O-acylglycerol (R04643)
  3'-Phosphoadenylyl sulfate + Dermatan <=> Adenosine 3',5'-bisphosphate + Dermatan 6'-sulfate (R07288)
  3'-Phosphoadenylyl sulfate + Petromyzonol <=> Adenosine 3',5'-bisphosphate + Petromyzonol 24-sulfate (R07797)
  3'-Phosphoadenylyl sulfate + Scymnol <=> Adenosine 3',5'-bisphosphate + 5beta-Scymnol sulfate (R07798)
  7-Hydroxymethyl-12-methylbenz[a]anthracene + 3'-Phosphoadenylyl sulfate <=> 7-Hydroxymethyl-12-methylbenz[a]anthracene sulfate + Adenosine 3',5'-bisphosphate (R09444)
  3'-Phosphoadenylyl sulfate + Dermatan 4-sulfate <=> Adenosine 3',5'-bisphosphate + Dermatan 4,6-sulfate (R10868)
  3'-Phosphoadenylyl sulfate + Chondroitin 4-sulfate <=> Adenosine 3',5'-bisphosphate + Chondroitin 4,6-sulfate (R10869)
  3'-Phosphoadenylyl sulfate + 12-Hydroxyjasmonate <=> Adenosine 3',5'-bisphosphate + 12-Sulfooxyjasmonate (R11796)

[Pathways]
  Metabolism of xenobiotics by cytochrome P450 (rn00980)

[Orthologs]
  chondroitin 6-sulfotransferase 3 [EC:2.8.2.17] (K01020)
  chondroitin 6-sulfotransferase 7 [EC:2.8.2.17] (K04743)
  N-acetylgalactosamine 4-sulfate 6-O-sulfotransferase [EC:2.8.2.33] (K08106)
  bile-salt sulfotransferase [EC:2.8.2.14] (K11822)
  hydroxyjasmonate sulfotransferase [EC:2.8.2.39] (K22312)
